Pathway figure: Current Research Progress of the Role of LncRNA LEF1-AS1 in a Variety of Tumors
Paper: Current Research Progress of the Role of LncRNA LEF1-AS1 in a Variety of Tumors. Qingyuan Zheng, et al. Front Cell Dev Biol. 2021;9:750084. PMC8721001, F1
Text mining of the figure suggests these Homo sapiens genes: LEF1, SOX9, CTNNB1
Text mining of the figure suggests these Mus musculus genes: Lef1, Sox9, Ctnnb1

Caption: LncRNA LEF1-AS1 plays a carcinogenic role in CRC, overexpression of LEF1-AS1 promotes CRC proliferation, invasion, migration, distant metastasis (liver and lung), and inhibits apoptosis. (A) LEF1-AS1 binds to miR-30-5p and mediates the expression of SOX9 by negatively regulating miR-30-5p. (B) LEF1-AS1 binds to miR-489 and mediates the expression of DIAPH1 by negatively regulating miR-489. (C) LEF1-AS1/LEF1/FUT8 axis mediates colorectal cancer progression by regulating α1, 6-fucosylation via Wnt/β-catenin pathway. Abbreviations: LEF1-AS1, lymph enhancer-binding factor 1-antisense RNA 1; CRC, colorectal cancer; SOX4, SRY-related HMG box transcription factor 4; DIAPH1, diaphanous related formin 1.
